EC 3.1.2.27: choloyl-CoA hydrolase (BRENDA)
KEGG pathways: Primary bile acid biosynthesis

Protein in Homo sapiens: studied in [Russell 2003, Solaas 2000a, Solaas 2000b]
Reaction and mechanism in Homo sapiens: choloyl-CoA + H2O = cholate + CoA (the catalytic triad is formed by Asp233, Ser255, and Gln305) [Solaas 2000b]
Natural substrates and products in Homo sapiens: choloyl-CoA + H2O -> cholate + CoA (enzyme is involved in the regulation of free to conjugated bile acid ratio, overview) [Russell 2003]; chenodeoxycholoyl-CoA + H2O -> chenodeoxycholate + CoA [Solaas 2000a]; choloyl-CoA + H2O -> cholate + CoA [Solaas 2000a, Solaas 2000b]; enzyme is involved in the regulation of free to conjugated bile acid ratio, overview [Solaas 2000a]; chenodeoxycholoyl-CoA + H2O -> chenodeoxycholate + CoA (product: free chenodeoxycholate activates the farnesoid X receptor) [Solaas 2000b]; the enzyme has a regulatory function in bile acid metabolism [Solaas 2000b]
Substrates and products in Homo sapiens: choloyl-CoA + H2O -> cholate + CoA [Russell 2003]; chenodeoxycholoyl-CoA + H2O -> chenodeoxycholate + CoA [Solaas 2000b]; chenodeoxycholoyl-CoA + H2O -> chenodeoxycholate + CoA (preferred substrate) [Solaas 2000b]
Activators (+) in Homo sapiens: PPARII (peroxisomal proliferator activated receptor-II activates the enzyme, fibrates are antagonizing the receptor activity) [Russell 2003]; CoA (slight activation of activity with chenodeoxycholoyl-CoA) [Solaas 2000b]; DTT (highly stimulating on the activity with both choloyl-CoA and chenodeoxycholoyl-CoA) [Solaas 2000b]
Inhibitors (-) in Homo sapiens: CoA (slight inhibition of activity with choloyl-CoA) [Solaas 2000b]; DTNB (75% inhibition at 0.3 mM, complete inhibition at 1.3 mM) [Solaas 2000b]; substrate competition between choloyl-CoA and chenodeoxycholoyl-CoA, overview [Solaas 2000b]; Phospholipids (at high concentrations) [Solaas 2000b]
KM in Homo sapiens: kinetics [Solaas 2000a]; 0.011 mM for dithiothreitol (pH 8.0, 37°C, with chenodeoxycholoyl-CoA) [Solaas 2000b]; 0.018 mM for dithiothreitol (pH 8.0, 37°C, with choloyl-CoA) [Solaas 2000b]; 0.071 mM for chenodeoxycholoyl-CoA (pH 8.0, 37°C, postnuclear fraction of liver homogenate) [Solaas 2000b]; 0.077 mM for choloyl-CoA (pH 8.0, 37°C, postnuclear fraction of liver homogenate) [Solaas 2000b]
Specific activity in Homo sapiens: 0.0014-0.0031 µmol/min/mg (subcellular fractions, overview) [Solaas 2000a]; 0.00118 µmol/min/mg (nuclear fraction of liver homogenate, substrate choloyl-CoA) [Solaas 2000b]; 0.00127 µmol/min/mg (cytosolic fraction of liver homogenate, substrate choloyl-CoA) [Solaas 2000b]; 0.00186 µmol/min/mg (nuclear fraction of liver homogenate, substrate chenodeoxycholoyl-CoA) [Solaas 2000b]; 0.00203 µmol/min/mg (microsomal fraction of liver homogenate, substrate chenodeoxycholoyl-CoA) [Solaas 2000b]; 0.00203 µmol/min/mg (mitochondrial fraction of liver homogenate, substrate choloyl-CoA) [Solaas 2000b]; 0.00227 µmol/min/mg (cytosolic fraction of liver homogenate, substrate chenodeoxycholoyl-CoA) [Solaas 2000b]; 0.00247 µmol/min/mg (light mitochondrial fraction of liver homogenate, substrate choloyl-CoA) [Solaas 2000b]; 0.00248 µmol/min/mg (microsomal fraction of liver homogenate, substrate choloyl-CoA) [Solaas 2000b]; 0.00263 µmol/min/mg (mitochondrial fraction of liver homogenate, substrate chenodeoxycholoyl-CoA) [Solaas 2000b]; 0.00276 µmol/min/mg (postnuclear fraction of liver homogenate, substrate choloyl-CoA) [Solaas 2000b]; 0.00297 µmol/min/mg (postnuclear fraction of liver homogenate, substrate chenodeoxycholoyl-CoA) [Solaas 2000b]; 0.00334 µmol/min/mg (light mitochondrial fraction of liver homogenate, substrate chenodeoxycholoyl-CoA) [Solaas 2000b]; 0.0133 µmol/min/mg (peroxisomal fraction of a metastatic liver homogenate, substrate chenodeoxycholoyl-CoA) [Solaas 2000b]; 0.01602 µmol/min/mg (peroxisomal fraction of a metastatic liver homogenate, substrate choloyl-CoA) [Solaas 2000b]
Localisation in Homo sapiens: peroxisome [Russell 2003, Solaas 2000b]; cytosol (high activity) [Solaas 2000a]; microsome [Solaas 2000a, Solaas 2000b]; mitochondrion (especially in the light mitochondrial fraction) [Solaas 2000a]; subcellular distribution, overview [Solaas 2000a]; nucleus [Solaas 2000a, Solaas 2000b]; peroxisome (highest enzyme activity) [Solaas 2000a]; cytosol [Solaas 2000b]; mitochondrion [Solaas 2000b]; multiorganelle distribution, overview [Solaas 2000b]
Source tissue in Homo sapiens: brain [Russell 2003]; liver [Russell 2003, Solaas 2000a, Solaas 2000b]; liver (healthy and metastatic) [Solaas 2000b]
pH optimum in Homo sapiens: 8 (assay at) [Solaas 2000a]; 7-9 (broad optimum with substrate choloyl-CoA) [Solaas 2000b]; 7.5-9 (broad optimum with substrate chenodeoxycholoyl-CoA) [Solaas 2000b]
Temperature optimum in Homo sapiens: 37 °C (assay at) [Solaas 2000a, Solaas 2000b]
Purification in Homo sapiens: partially, subcellular fractionation [Solaas 2000a, Solaas 2000b]
Names used in Homo sapiens: coenzyme A thioesterase 2 [Russell 2003]; bile acid-CoA thioesterase [Solaas 2000a]; chenodeoxycholic acid-CoA thioesterase [Solaas 2000b]; chenodeoxycholoyl-coenzyme A thioesterase [Solaas 2000b]; choloyl-coenzyme A thioesterase [Solaas 2000b]

Protein in Mus musculus: Acot8 (P58137) [Hunt 2002]; studied in [Russell 2003]
Reaction and mechanism in Mus musculus: choloyl-CoA + H2O = cholate + CoA (the catalytic triad is formed by Asp233, Ser255, and Gln305) [Hunt 2002]
Natural substrates and products in Mus musculus: 2-trans-decenoyl-CoA + H2O -> 2-trans-decenoate + CoA (substrate is a beta-oxidation intermediate, low activity) [Hunt 2002]; 3-hydroxypalmitoyl-CoA + H2O -> 3-hydroxypalmitate + CoA (substrate is a beta-oxidation intermediate, low activity) [Hunt 2002]; chenodeoxycholoyl-CoA + H2O -> chenodeoxycholate + CoA [Hunt 2002]; choloyl-CoA + H2O -> cholate + CoA [Hunt 2002]; hydroxymethylglutaryl-CoA + H2O -> hydroxymethylglutarate + CoA [Hunt 2002]; the enzyme functions as a major regulator of peroxisomal lipid metabolism, the enzyme competes with the bile acid-CoA:amino acid N-acyltranferase for bile acid-CoAs as substrates [Hunt 2002]; trihydroxycoprostanoyl-CoA + H2O -> trihydroxycoprostanate + CoA [Hunt 2002]; choloyl-CoA + H2O -> cholate + CoA (enzyme is involved in the regulation of free to conjugated bile acid ratio, overview) [Russell 2003]
Substrates and products in Mus musculus: chenodeoxycholoyl-CoA + H2O -> chenodeoxycholate + CoA (best substrate) [Hunt 2002]; choloyl-CoA + H2O -> cholate + CoA (best substrate) [Hunt 2002]; the enzyme shows broad specificity for substrates and (branched) acyl-CoA chain lengths [Hunt 2002]; choloyl-CoA + H2O -> cholate + CoA [Russell 2003]
Activators (+) in Mus musculus: fasting induces the enzyme [Hunt 2002]; PPARII (peroxisomal proliferator activated receptor-II activates the enzyme, regulatory function, fasting-mediated induction in vivo, dependent on the peroxisomal proliferator WY-14,643) [Hunt 2002]; PPARII (peroxisomal proliferator activated receptor-II activates the enzyme, fibrates are antagonizing the receptor activity) [Russell 2003]
Inhibitors (-) in Mus musculus: 4-chloromercuribenzoate (50% inhibition at 0.001 mM) [Hunt 2002]; acyl-CoA (enzyme is substrate-inhibited at 0.005-0.01 mM of acyl-CoAs with chain length longer than C10) [Hunt 2002]; CoA (product inhibition with regulatory function, 50% inhibition at 0.01-0.015 mM) [Hunt 2002]; DTNB (50% inhibition at 0.15 mM) [Hunt 2002]
Localisation in Mus musculus: peroxisome [Hunt 2002, Russell 2003]
Source tissue in Mus musculus: heart (lower enzyme content) [Hunt 2002]; kidney (high enzyme content) [Hunt 2002]; liver [Hunt 2002, Russell 2003]; muscle (lower enzyme content) [Hunt 2002]; testis [Hunt 2002]; brain [Russell 2003]
Subunits in Mus musculus: dimer (2 * 35886, amino acid sequence calculation, 2 * 36000, recombinant enzyme, SDS-PAGE) [Hunt 2002]
Molecular weight in Mus musculus: 35886 Da (2 * 35886, amino acid sequence calculation, 2 * 36000, recombinant enzyme, SDS-PAGE) [Hunt 2002]; 36000 Da (2 * 35886, amino acid sequence calculation, 2 * 36000, recombinant enzyme, SDS-PAGE) [Hunt 2002]; 70000 Da (recombinant enzyme, gel filtration) [Hunt 2002]
pH optimum in Mus musculus: 7.4 (assay at) [Hunt 2002]
Cloning in Mus musculus: gene PTE-2, DNA and amino acid sequence determination and analysis, location on chromosome 20q12-q13, expression in Escherichia coli, expression as GFP-fusion protein in human skin fibroblasts showing targeting to the peroxisomes [Hunt 2002]
Names used in Mus musculus: acyl-CoA thioesterase [Hunt 2002]; peroxisomal acyl-coA thioesterase [Hunt 2002]; PTE-2 [Hunt 2002]; coenzyme A thioesterase 2 [Russell 2003]

Protein in Eubacterium sp.: studied in [Ye 1999]
Substrates and products in Eubacterium sp.: 3-dehydrocholoyl-CoA + H2O -> 3-dehydrocholate + CoA [Ye 1999]; chenodeoxycholoyl-CoA + H2O -> chenodeoxycholate + CoA [Ye 1999]; choloyl-CoA + H2O -> cholate + CoA [Ye 1999]; no activity with acetyl-CoA, isovaleryl-CoA, palmitoyl-CoA or phenylacetyl-CoA are used as substrates [Ye 1999]
KM in Eubacterium sp.: 0.175 mM for cholyl-CoA (pH 7.0, 37°C) [Ye 1999]
Specific activity in Eubacterium sp.: 61 µmol/min/mg [Ye 1999]
pH optimum in Eubacterium sp.: 6-7 [Ye 1999]
pH range in Eubacterium sp.: 4-9 (no activity detected below pH 4.0 or above pH 9.0) [Ye 1999]
Storage in Eubacterium sp.: -20°C, enzyme is stable for several months in 50% glycerol [Ye 1999]
Cloning in Eubacterium sp.: expression in Escherichia coli [Ye 1999]
Purification in Eubacterium sp.: recombinant [Ye 1999]

Protein in Eubacterium sp. VPI 12708: studied in [Ye 1999]
Substrates and products in Eubacterium sp. VPI 12708: 3-dehydrocholoyl-CoA + H2O -> 3-dehydrocholate + CoA [Ye 1999]; chenodeoxycholoyl-CoA + H2O -> chenodeoxycholate + CoA [Ye 1999]; choloyl-CoA + H2O -> cholate + CoA [Ye 1999]; no activity with acetyl-CoA, isovaleryl-CoA, palmitoyl-CoA or phenylacetyl-CoA are used as substrates [Ye 1999]

References:
[Hunt 2002] Hunt, M.C.; Solaas, K.; Kase, B.F.; Alexson, S.E. Characterization of an acyl-coA thioesterase that functions as a major regulator of peroxisomal lipid metabolism (2002), J. Biol. Chem., 277, 1128-1138.
[Russell 2003] Russell, D.W. The enzymes, regulation, and genetics of bile acid synthesis (2003), Annu. Rev. Biochem., 72, 137-174.
[Ye 1999] Ye, H.Q.; Mallonee, D.H.; Wells, J.E.; Bjorkhem, I.; Hylemon, P.B. The bile acid-inducible baiF gene from Eubacterium sp. strain VPI 12708 encodes a bile acid-coenzyme A hydrolase (1999), J. Lipid Res., 40, 17-23.
[Solaas 2000a] Solaas, K.; Ulvestad, A.; Soreide, O.; Kase, B.F. Subcellular organization of bile acid amidation in human liver: a key issue in regulating the biosynthesis of bile salts (2000), J. Lipid Res., 41, 1154-1162.
[Solaas 2000b] Solaas, K.; Sletta, R.J.; Soreide, O.; Kase, B.F. Presence of choloyl- and chenodeoxycholoyl-coenzyme A thioesterase activity in human liver (2000), Scand. J. Clin. Lab. Invest., 60, 91-102.